Curated chemical-gene interactions, Comparative Toxicogenomics Database
Organism: Torpedo marmorata

The compound results in increased activity of protein:
- ACHE (PMID 3075)

Compound: Sodium Chloride (MeSH D012965)
